The Plastid Outer Envelope Porin of 24 kDa (OEP24) Family (TC 1.B.28)

Transporter Classification Database family. Class 1: Channels/Pores; subclass 1.B: β-Barrel Porins. Superfamily: Outer Membrane Pore-forming Protein III (OMPP-III) Superfamily.

OEP24 is a high conductance, homooligomeric porin in the outer envelopes of pea chloroplasts, etioplasts and non-green root plastids. It forms a voltage-dependent, high conductance, slightly cationic-selective ion channel in reconstituted proteoliposomes. OEP24 transports triosephosphates, dicarboxylates, positively and negatively charged amino acids, sugars, ATP, and inorganic phosphate and thus exhibits low solute specificity. Structural predictions suggest the presence of seven amphipathic β-strands in a β-barrel arrangement. It contains 213 aas and shows a single homologue in Arabidopsis thaliana (212 aas; 60% identity). OEP24 can functionally replace mitochondrial VDAC (MPP family; TC #1.B.28) when the OEP24 gene is expressed in Saccharomyces cerevisiae. Thus, in yeast, it is targeted to the outer mitochondrial membrane, inserts properly, and functionally replaces VDAC. Nevertheless, it shows no sequence similarity to VDAC.

The generalized reaction catalyzed by OEP24 is:

solute (cytoplasm)solute (chloroplast intermembrane space)